# Crp regulon

Organism: Shewanella loihica PV-4
Source: RegPrecise 3
Regulator type: Transcription factor
Regulation mode: repressor (activator)
Size: 235 genes in 126 operons
Method: comparative genomics reconstruction; positions are relative to the first gene's start codon

Regulated operons:
- fadI-fadJ. Site: AAGTTAGAATCAGATCACACTT at -134 (score 3.9). Genes: fadI (Shew_2426): 3-ketoacyl-CoA thiolase (EC 2.3.1.16); fadJ (Shew_2425): Enoyl-CoA hydratase (EC 4.2.1.17) / Delta(3)-cis-delta(2)-trans-enoyl-CoA isomerase (EC 5.3.3.8) / 3-hydroxyacyl-CoA dehydrogenase (EC 1.1.1.35) / 3-hydroxybutyryl-CoA epimerase (EC 5.1.2.3).
- fumB. Sites: AAATGTGATGTTCCCCTAAAAG at -111 (score 3.9); TATTGTGAACGGATTCAAAAAA at -73 (score 4.8). Genes: fumB (Shew_1904): Fumarate hydratase class I, aerobic (EC 4.2.1.2).
- prlC. Site: ATTTGCGATCCGCTTGGCAATA at -247 (score 3.8). Genes: prlC (Shew_3657): Oligopeptidase A (EC 3.4.24.70).
- purH-purD. Site: TATTGTGAAATCGCACAGAAAA at -182 (score 4). Genes: purH (Shew_3412): IMP cyclohydrolase (EC 3.5.4.10) / Phosphoribosylaminoimidazolecarboxamide formyltransferase (EC 2.1.2.3); purD (Shew_3413): Phosphoribosylamine--glycine ligase (EC 6.3.4.13).
- Shew_0560. Site: AACTATGACATTGTTCAAAAAA at -99 (score 4.1). Genes: Shew_0560: hypothetical protein.
- icd. Site: AAACGTGAGATTGCTCACTATT at -150 (score 4.4). Genes: icd (Shew_2760): Isocitrate dehydrogenase [NAD] (EC 1.1.1.41).
- yniC. Site: AAGTATGAATCAGATCACACTC at -295 (score 4.1). Genes: yniC (Shew_3425): 2-deoxyglucose-6-phosphate hydrolase YniC.
- SO1410. Sites: ATTCGCGAGCCAAGTCACGAAT at -151 (score 3.9); TGGCGTGATCCATTTCACCTTT at -110 (score 4.6). Genes: SO1410 (Shew_0272): conserved domain protein.
- SO1328. Site: TTTTGGGCAGCGCTTCACACTT at -110 (score 3.8). Genes: SO1328 (Shew_1035): transcriptional regulator, LysR family.
- fadE. Site: TTTTGTGACGTAATGCACACTA at -49 (score 4.9). Genes: fadE (Shew_3003): acyl-CoA dehydrogenase, short-chain specific (EC 1.3.99.2).
- SO3588. Site: TATTGTGATGCCCTTAAGACTT at -97 (score 4.4). Genes: SO3588 (Shew_0904): gpr1/fun34/yaaH family protein.
- SO2637. Site: AATTGTGATCGGCGTGGCAATT at -132 (score 4.2). Genes: SO2637 (Shew_1556): hypothetical protein.
- SO1415. Site: TTGTTTGACGTAATTCACAAAG at -137 (score 4.4). Genes: SO1415 (Shew_0277): transcriptional regulator, TetR family.
- deoA-deoB-deoD-2. Site: AAGTGTGATCTAAATCTATTTG at -133 (score 4). Genes: deoA (Shew_2814): thymidine phosphorylase (EC 2.4.2.4); deoB (Shew_2813): phosphopentomutase (EC 5.4.2.7); deoD-2 (Shew_2812): purine nucleoside phosphorylase (EC 2.4.2.1).
- napD-napA-napG-napH-napB. Site: AACTTTGATCTCGATCTACAAA at -154 (score 3.8). Genes: napD (Shew_3205): periplasmic nitrate reductase component NapD; napA (Shew_3206): periplasmic nitrate reductase precursor (EC 1.7.99.4); napG (Shew_3207): ferredoxin-type protein NapG (periplasmic nitrate reductase); napH (Shew_3208): polyferredoxin NapH (periplasmic nitrate reductase); napB (Shew_3209): nitrate reductase cytochrome c550-type subunit.
- SO1419-SO1420. Site: TTTTGTTAAGCAGATCAAAATA at -120 (score 4.5). Genes: SO1419 (Shew_1972): lipoprotein, putative; SO1420 (Shew_1973): outer membrane porin, putative.
- Shew_0054-SO4505-SO4506-SO4507-SO4508-SO4509-fdhB-1-SO4511. Site: TTTGATGATCCAGTTCAAACTA at -127 (score 4.1). Genes: Shew_0054: hypothetical protein; SO4505 (Shew_0055): hypothetical protein probably related to Formate dehydrogenase function; SO4506 (Shew_0056): iron-sulfur cluster-binding protein; SO4507 (Shew_0057): putative formate dehydrogenase-specific chaperone; SO4508 (Shew_0058): formate dehydrogenase subunit or accessory protein; SO4509 (Shew_0059): formate dehydrogenase-O, major subunit (EC 1.2.1.2); fdhB-1 (Shew_0060): formate dehydrogenase-O, iron-sulfur subunit (EC 1.2.1.2); putative formate dehydrogenase iron-sulfur subunit (EC 1.2.1.2); SO4511 (Shew_0061): formate dehydrogenase -O, gamma subunit (EC 1.2.1.2).
- petA-petB-petC-sspA-sspB. Sites: TACTATGATCTGCTTCTAATTT at -130 (score 4.1); TAATGAGCCCCGCCTCAAATTT at -101 (score 3.9). Genes: petA (Shew_0570): ubiquinol-cytochrome C reductase iron-sulfur subunit (EC 1.10.2.2); petB (Shew_0571): ubiquinol--cytochrome c reductase, cytochrome B subunit (EC 1.10.2.2); petC (Shew_0572): ubiquinol cytochrome C oxidoreductase, cytochrome C1 subunit; sspA (Shew_0573): stringent starvation protein A; sspB (Shew_0574): stringent starvation protein B.
- icd. Sites: ATTTATGATGTCGGCCAACTAA at -237 (score 3.8); AAATGTGATCGATAGCAAAACG at -217 (score 4.1). Genes: icd (Shew_1563): isocitrate dehydrogenase [NADP] (EC 1.1.1.42); monomeric isocitrate dehydrogenase [NADP] (EC 1.1.1.42).
- SO0141. Site: TTTCGTGACCTAGATTAGACTT at -55 (score 4). Genes: SO0141 (Shew_0041): sensory box/GGDEF family protein.
- ycbW. Site: TGTTGTAATCTATATCATATTT at -94 (score 4.6). Genes: ycbW (Shew_1811): probable membrane protein YcbW.
- SO0075. Site: TTTTGTGCTCCAATTAACATTA at -110 (score 4.7). Genes: SO0075 (Shew_3776): long-chain-fatty-acid--CoA ligase (EC 6.2.1.3).
- tsx. Site: TATTGTGATTTAATACAATTTG at -99 (score 4). Genes: tsx (Shew_2816): nucleoside-specific channel-forming protein, Tsx.
- Sfri_2271-Sfri_2272-Sfri_2273-Sfri_2274. Site: TAACTTGAACTGGCTCACGTAA at -123 (score 4.3). Genes: Sfri_2271 (Shew_1497): permease of the major facilitator superfamily; Sfri_2272 (Shew_1498): hypothetical protein; Sfri_2273 (Shew_1499): nitrogen regulatory protein P-II; Sfri_2274 (Shew_1500): hypothetical protein.
- cadC-SO0941. Site: CGATGTGAAGCTGATCACTCTA at -234 (score 3.9). Genes: cadC (Shew_0760): transcriptional regulator-related protein; SO0941 (Shew_0761): hypothetical protein.
- pckA. Site: TTTCGCGATCTTCCTCACACAT at -128 (score 4.6). Genes: pckA (Shew_3623): phosphoenolpyruvate carboxykinase [ATP] (EC 4.1.1.49).
- Sama_2899. Site: AACTGTGATGTGATCCGCAGAA at -137 (score 4.2). Genes: Sama_2899 (Shew_3153): transcriptional regulator, LysR family.
- SO3987. Sites: AGATTTGATGTAAATCACATTT at -147 (score 5.1); TAAAGTGACCTGTCTCACACCT at -82 (score 4.4). Genes: SO3987 (Shew_0778): hypothetical protein.
- Sama_3134. Site: CAATGTGATCTGCTTCACACTC at -94 (score 4.9). Genes: Sama_3134 (Shew_0455): membrane protein.
- cydD-cydC. Sites: TTTTTTGATCTAGCTCAATTTT at -129 (score 4.5); TTTTGTGAGCCTAATAACAATT at -110 (score 4.8). Genes: cydD (Shew_0613): Transport ATP-binding protein CydD; cydC (Shew_0614): Transport ATP-binding protein CydC.
- SO3774. Site: AAGAGTGTCCCTCGTCACATTT at -146 (score 3.9). Genes: SO3774 (Shew_0615): proline dehydrogenase (EC 1.5.99.8) (Proline oxidase) / delta-1-pyrroline-5-carboxylate dehydrogenase (EC 1.5.1.12).
- SO3797. Site: ATCTGTGATCTGATTCGAGACT at -26 (score 3.7). Genes: SO3797 (Shew_0818): probable collagenase (EC 3.4.24.3).
- nrfA. Sites: AAATGTGACCAACAACACATTC at -156 (score 4.5); CATTATGATCTGCCTCAAGTTT at -133 (score 4.2). Genes: nrfA (Shew_0844): cytochrome c552 precursor (EC 1.7.2.2).
- cadC. Site: TTATGTGCTGATTGTCACGAAA at -115 (score 4.3). Genes: cadC (Shew_0757): transcriptional regulator-related protein.
- fixA-fixB-fixC-fixX. Site: AAATGTGAAGCGTGTAACATCA at -234 (score 4.2). Genes: fixA (Shew_2677): electron transfer flavoprotein, beta subunit FixA; fixB (Shew_2678): electron transfer flavoprotein, alpha subunit FixB; fixC (Shew_2679): probable electron transfer flavoprotein-quinone oxidoreductase FixC (EC 1.5.5.-); fixX (Shew_2680): ferredoxin-like protein FixX.
- Shew_3102. Site: AAATGTGATCTGGATCAAGTGG at -84 (score 4.2). Genes: Shew_3102: hypothetical protein.
- apbE. Site: TATTTTGATCTGCTTAACAAAA at -99 (score 4.9). Genes: apbE (Shew_1971): thiamin biosynthesis lipoprotein ApbE.
- cytcB. Site: AAATATTACCCCGATCACATAA at -95 (score 4.4). Genes: cytcB (Shew_3716): diheme cytochrome c4.
- ccmA-ccmB-ccmC-ccmD-ccmE. Site: TTTTGTGATTAATATCAGAATT at -223 (score 4.8). Genes: ccmA (Shew_0190): ABC transporter involved in cytochrome c biogenesis, ATPase component CcmA; ccmB (Shew_0189): ABC transporter involved in cytochrome c biogenesis, CcmB subunit; ccmC (Shew_0188): cytochrome c-type biogenesis protein CcmC, putative heme lyase for CcmE; ccmD (Shew_0187): cytochrome c-type biogenesis protein CcmD, interacts with CcmCE; ccmE (Shew_0186): cytochrome c-type biogenesis protein CcmE, heme chaperone.
- phhA-phhB. Site: AAGTGTGATCCTGTTAACAAAC at -40 (score 4.7). Genes: phhA (Shew_1435): Phenylalanine-4-hydroxylase (EC 1.14.16.1); phhB (Shew_1436): Pterin-4-alpha-carbinolamine dehydratase (EC 4.2.1.96).
- SO3090-SO3091-Shew_2429-SO3093-SO3094-SO3095. Site: AAGTGTGATCTGATTCTAACTT at -296 (score 4.6). Genes: SO3090 (Shew_2427): MoxR-like ATPase in aerotolerance operon; SO3091 (Shew_2428): Conserved hypothetical protein; Shew_2429: hypothetical protein; SO3093 (Shew_2430): von Willebrand factor type A domain protein; SO3094 (Shew_2431): TPR domain protein in aerotolerance operon; SO3095 (Shew_2432): hypothetical protein.
- ygbA. Site: TTTTGTGCGCATCTTCATAATT at -96 (score 4.1). Genes: ygbA (Shew_0259): nitrosative stress induced protein.
- cctA. Sites: TAGTGTGACGCAGATCATGTTT at -224 (score 4.6); ATATTTGATTAAGTGCACATTT at -174 (score 4.7). Genes: cctA (Shew_1724): cytochrome c3.
- ilvC. Sites: CAATGTGACGTTTCGAATATAT at -126 (score 3.7); ATAGTTGATCTCATTCACAGCT at -77 (score 3.8). Genes: ilvC (Shew_0288): Ketol-acid reductoisomerase (EC 1.1.1.86).
- scyA. Sites: CAATTTGATATGCTTCCAAAAA at -242 (score 3.8); AATTCTGATATTAATCACAAAA at -131 (score 4.8). Genes: scyA (Shew_0191): cytochrome c-type protein.
- argR. Site: TTATGTGATATAGATCTAGATT at -282 (score 4.6). Genes: argR (Shew_0866): arginine pathway regulatory protein ArgR, repressor of arg regulon.
- acnB. Site: GAGTGTGATCTGATTCATACTT at -140 (score 4.3). Genes: acnB (Shew_3424): aconitate hydratase 2 (EC 4.2.1.3) @ 2-methylisocitrate dehydratase (EC 4.2.1.99).
- Sputcn32_0539. Site: TTGCTTGATATGCTTCACGCTA at -144 (score 4.1). Genes: Sputcn32_0539 (Shew_3394): mechanosensitive ion channel.
- cydA-cydB. Site: TTTTGTGAGCCGCCTCTCAAAA at -206 (score 4.7). Genes: cydA (Shew_1302): cytochrome d ubiquinol oxidase, subunit I, CydA; cydB (Shew_1303): cytochrome d ubiquinol oxidase, subunit II, CydB.
- udp. Site: AAGTGTGATCAGGTTAACCTTA at -92 (score 4.6). Genes: udp (Shew_3390): Uridine phosphorylase (EC 2.4.2.3).
- narQ-narP. Sites: AAACTTGAGGCAGATCATAATG at -136 (score 3.9); GAATGTGTTGTTGGTCACATTT at -113 (score 4.4). Genes: narQ (Shew_0843): Nitrate/nitrite sensor protein (EC 2.7.3.-); narP (Shew_0842): Nitrate/nitrite response regulator protein.
- SO0543. Site: TAGTGTTAACTCGATCAAACAA at -190 (score 4.2). Genes: SO0543 (Shew_0428): hypothetical protein.
- SO4138. Site: TAGCGTGAAGCATATCAAGCAA at -109 (score 3.9). Genes: SO4138 (Shew_3393): hypothetical protein.
- feoA-feoB. Sites: ATATGTGATCTAGATCACGTTG at -245 (score 5.2); GATTGAGATATCTGTCACATAA at -155 (score 4.2). Genes: feoA (Shew_2518): Ferrous iron transport protein A; feoB (Shew_2517): Ferrous iron transport protein B.
- SO1539. Site: AATAGTGAGCAATCTCACGTTT at -171 (score 4.4). Genes: SO1539 (Shew_2759): Probable acylaminoacyl-peptidase (EC 3.4.19.1).
- atoB-mmsA-SO1679-SO1680-SO1681-mmsB-fabG. Site: TTATTTGAACATGATCACGCTT at -75 (score 4.2). Genes: atoB (Shew_1667): 3-ketoacyl-CoA thiolase [isoleucine degradation] (EC 2.3.1.16); mmsA (Shew_1668): methylmalonate-semialdehyde dehydrogenase (EC 1.2.1.27); SO1679 (Shew_1669): branched-chain acyl-CoA dehydrogenase (EC 1.3.99.12); SO1680 (Shew_1670): enoyl-CoA hydratase [valine degradation] (EC 4.2.1.17) / enoyl-CoA hydratase [isoleucine degradation] (EC 4.2.1.17); SO1681 (Shew_1671): 3-hydroxyisobutyryl-CoA hydrolase (EC 3.1.2.4); mmsB (Shew_1672): 3-hydroxyisobutyrate dehydrogenase (EC 1.1.1.31); fabG (Shew_1673): 3-hydroxyacyl-CoA dehydrogenase [isoleucine degradation] (EC 1.1.1.35).
- cyaA. Site: AAGTGTGATCCAGCTCTCAAAT at -88 (score 5.1). Genes: cyaA (Shew_0319): Adenylate cyclase (EC 4.6.1.1).
- SO2535. Site: TTATATGACCATAATCACAATT at -191 (score 4.6). Genes: SO2535 (Shew_2107): Predicted glutamine amidotransferase.
- Shew_3658. Site: TATTGCCAAGCGGATCGCAAAT at -101 (score 3.6). Genes: Shew_3658: hypothetical protein.
- hmgA. Site: AATTGTTACTTAGATCACATAA at -61 (score 5.1). Genes: hmgA (Shew_2154): Homogentisate 1,2-dioxygenase (EC 1.13.11.5).
- astC-astA-astD-SO0620. Site: AACTGGTATTTTGATCACGTTT at -140 (score 3.8). Genes: astC (Shew_0578): Acetylornithine aminotransferase (EC 2.6.1.11) / N-succinyl-L,L-diaminopimelate aminotransferase (EC 2.6.1.17) / Succinylornithine transaminase (EC 2.6.1.81); astA (Shew_0579): Arginine N-succinyltransferase (EC 2.3.1.109); astD (Shew_0580): Succinylglutamic semialdehyde dehydrogenase (EC 1.2.1.71); SO0620 (Shew_0581): FIG008480: hypothetical protein.
- SO1326. Sites: AAAAGTGATTTTTATTGCATAT at -148 (score 4.4); TACAGTGAATTATTTAACAAAT at -127 (score 4). Genes: SO1326 (Shew_1033): COG1242: Predicted Fe-S oxidoreductase.
- cytcB. Site: AAATATTACCCCGATCACATAA at -95 (score 4.4). Genes: cytcB (Shew_3716): Cytochrome c4.
- hcp-hcr. Site: TAATTTGATCCGCTTCATAGTT at -125 (score 4.5). Genes: hcp (Shew_1069): Hydroxylamine reductase (EC 1.7.-.-); hcr (Shew_1070): Flavodoxin reductases (ferredoxin-NADPH reductases) family 1.
- engB. Site: TTATGTGATCGGGGTAATATTT at -95 (score 4.7). Genes: engB (Shew_3715): GTP-binding protein EngB.
- SO4154. Sites: TATTGAAATCATTTTCAAAAAA at -30 (score 3.9); ATTTTTGATATGTATCATCTCA at -9 (score 4). Genes: SO4154 (Shew_0506): transcriptional regulator, LysR family.
- ppc-yceB. Site: CAAGGTGATATAGAACACATAA at -107 (score 4.3). Genes: ppc (Shew_0200): phosphoenolpyruvate carboxylase (EC 4.1.1.31); yceB (Shew_0199): uncharacterized lipoprotein YceB precursor.
- SO0919-Sfri_0687. Site: AAGTTAGATTCGGCTCACAAAG at -188 (score 3.9). Genes: SO0919 (Shew_0739): Serine transporter, putative; Sfri_0687 (Shew_0740): L-serine dehydratase (EC 4.3.1.17).
- hemC-hemD-hemX-hemY. Site: ATTTGAGAGCTGGATCACACTT at -119 (score 4.7). Genes: hemC (Shew_0318): Porphobilinogen deaminase (EC 2.5.1.61); hemD (Shew_0317): Uroporphyrinogen-III synthase (EC 4.2.1.75); hemX (Shew_0316): Homolog of E. coli HemX protein; hemY (Shew_0315): HemY domain-containing protein.
- sel1. Site: ATTAGTAATATATGTCAACTAA at -279 (score 3.8). Genes: sel1 (Shew_0586): Sel1 domain protein repeat-containing protein precursor.
- SO0572. Site: TATTTTGACGCCAGTCAAAAAA at -124 (score 4.3). Genes: SO0572 (Shew_0454): enoyl-CoA hydratase (EC 4.2.1.17).
- SO4606-SO4607-coxG-SO4609. Sites: AAAAGTGATCTTGATCAATATT at -321 (score 4.4); TTATTTGTTATATCGCACAATT at -264 (score 4). Genes: SO4606 (Shew_0125): cytochrome c oxidase polypeptide II (EC 1.9.3.1); SO4607 (Shew_0124): cytochrome c oxidase polypeptide I (EC 1.9.3.1); coxG (Shew_0123): cytochrome oxidase biogenesis protein Cox11-CtaG, copper delivery to Cox1; SO4609 (Shew_0122): cytochrome c oxidase polypeptide III (EC 1.9.3.1).
- Shew_2074. Site: TTTTGTGATAATGGTCACACTT at -308 (score 5.1). Genes: Shew_2074: TonB-dependent receptor.
- fadD1. Site: TTGTGTGATGATGTTCAAAATT at -149 (score 4.9). Genes: fadD1 (Shew_2188): Long-chain-fatty-acid--CoA ligase (EC 6.2.1.3).
- hutC-hutU-hutH. Site: TTATGTGAGCTAGCTTGTATTT at -138 (score 4.1). Genes: hutC (Shew_3758): histidine utilization repressor; hutU (Shew_3757): urocanate hydratase (EC 4.2.1.49); hutH (Shew_3756): histidine ammonia-lyase (EC 4.3.1.3).
- SO3895. Sites: AGGTGTGATCCGTGTCGCAAAT at -226 (score 4.6); TTACGTGAGTTTTATCATGTTG at -196 (score 3.8). Genes: SO3895 (Shew_3251): HesA/MoeB/ThiF family protein related to EC-YgdL.
- fdrC-frdA-frdB. Site: TGTTTTGATCTATCTCACGGTT at -98 (score 4.4). Genes: fdrC (Shew_0333): fumarate reductase cytochrome b subunit; frdA (Shew_0334): succinate dehydrogenase flavoprotein subunit (EC 1.3.99.1); frdB (Shew_0335): succinate dehydrogenase iron-sulfur protein (EC 1.3.99.1).
- nqrA-2-nqrB-2-nqrC-2-nqrD-1-nqrE-2-nqrF-2. Sites: CAGCGTGATTGCGATCGCATTT at -131 (score 4.3); ATGTTTGAAATCTATCTCATTT at -73 (score 4.1). Genes: nqrA-2 (Shew_2881): Na(+)-translocating NADH-quinone reductase subunit A (EC 1.6.5.-); nqrB-2 (Shew_2880): Na(+)-translocating NADH-quinone reductase subunit B (EC 1.6.5.-); nqrC-2 (Shew_2879): Na(+)-translocating NADH-quinone reductase subunit C (EC 1.6.5.-); nqrD-1 (Shew_2878): Na(+)-translocating NADH-quinone reductase subunit D (EC 1.6.5.-); nqrE-2 (Shew_2877): Na(+)-translocating NADH-quinone reductase subunit E (EC 1.6.5.-); nqrF-2 (Shew_2876): Na(+)-translocating NADH-quinone reductase subunit F (EC 1.6.5.-).
- SO4131. Site: AAATGTGACACAGGCAACAAAC at -217 (score 3.9). Genes: SO4131 (Shew_3389): nucleoside-binding outer membrane protein.
- hyaA-hyaB-hydC-hyaD-hyaE-hyaF. Sites: AAACTTGATCCAGCTCATAGCT at -164 (score 3.8); AATGTTGACATACATCAACATT at -103 (score 3.7). Genes: hyaA (Shew_1765): Quinone-reactive Ni/Fe-hydrogenase small chain precursor (EC 1.12.5.1); hyaB (Shew_1764): Quinone-reactive Ni/Fe-hydrogenase large chain (EC 1.12.5.1); hydC (Shew_1763): Ni,Fe-hydrogenase I cytochrome b subunit; hyaD (Shew_1762): Hydrogenase maturation protease (EC 3.4.24.-); hyaE (Shew_1761): NiFe hydrogenase assembly chaperone, HyaE; hyaF (Shew_1760): NiFe hydrogenase assembly protein, HypF.
- nhaD. Sites: AAGCGTGATCCTGTGCTAACTT at -227 (score 3.8); AAACTTGAGGCGCATCAAAATT at -77 (score 4.2). Genes: nhaD (Shew_0699): Na+/H+ antiporter NhaD type.
- ccoN-ccoO-ccoQ-ccoP. Site: TTTTTTGATATTGCTCAAGTAT at -178 (score 4.5). Genes: ccoN (Shew_1985): Cbb3-type cytochrome c oxidase, subunit I, CcoN; ccoO (Shew_1986): Cbb3-type cytochrome c oxidase, subunit II, CcoO; ccoQ (Shew_1987): Cbb3-type cytochrome c oxidase, subunit IV, CcoQ; ccoP (Shew_1988): Cbb3-type cytochrome c oxidase, subunit III, CcoP.
- SO4503-SO4502. Site: TAGTTTGAACTGGATCATCAAA at -190 (score 4). Genes: SO4503 (Shew_0053): formate dehydrogenase chain D (EC 1.2.1.2); SO4502 (Shew_0052): conserved domain protein.
- hmgR. Site: TTATGTGATCTAAGTAACAATT at -115 (score 5.1). Genes: hmgR (Shew_2153): Tyrosine degradation transcriptional regulator, LysR family.
- Spea_1673. Site: AGATGTTAACTAGCTCCCAAAT at -301 (score 4). Genes: Spea_1673 (Shew_2389): hypothetical protein.
- shew_3181-shew_3182. Site: TTTTGTGAAGCACAGCAAAGAT at -207 (score 4.3). Genes: shew_3181 (Shew_3181): twin-arginine translocation pathway signal precursor; shew_3182 (Shew_3182): tetraheme cytochrome c.
- fdrC2-frdA-frdB. Site: TGTTTTGATCTATCTCACGGTT at -98 (score 4.4). Genes: fdrC2 (Shew_0333): Fumarate reductase cytochrome b subunit; frdA (Shew_0334): Succinate dehydrogenase flavoprotein subunit (EC 1.3.99.1); frdB (Shew_0335): Succinate dehydrogenase iron-sulfur protein (EC 1.3.99.1).
- yfiA-2. Site: AAAGTTGATCTAGATCACGTTT at -76 (score 4.6). Genes: yfiA-2 (Shew_1073): Ribosome hibernation protein YfiA.
- hemG-SO3719. Site: ATTTGTGACATCGGTAAACTTA at -126 (score 4.1). Genes: hemG (Shew_0678): protoporphyrinogen IX oxidase, oxygen-independent, HemG (EC 1.3.-.-); SO3719 (Shew_0679): hypothetical protein.
- Sfri_4035-Sfri_4034-Sfri_4033. Site: TTTGTTGATCTTAATCAAAAAA at -108 (score 4.2). Genes: Sfri_4035 (Shew_3120): Conserved hypothetical signal peptide protein; Sfri_4034 (Shew_3121): FMN-binding domain-containing protein; Sfri_4033 (Shew_3122): PepSY-associated TM helix domain-containing protein.
- fahA-maiA. Site: GAGTGTGATTTGTATCACGCTA at -130 (score 4.4). Genes: fahA (Shew_1438): Fumarylacetoacetate hydrolase family protein; maiA (Shew_1439): Maleylacetoacetate isomerase (EC 5.2.1.2).
- swp_4060. Site: AATAGTGATGAGGTTAATATAG at -217 (score 4). Genes: swp_4060 (Shew_0671): phospholipase A1 precursor (EC 3.1.1.32, EC 3.1.1.4); outer membrane phospholipase A.
- mtrD-mtrE-mtrF-omcA. Sites: TTATGTGACAGATATCTCAATC at -260 (score 4.5); CAACGTGATCTAGATCACATAT at -170 (score 5.3). Genes: mtrD (Shew_2519): periplasmic decaheme cytochrome c, MtrD; mtrE (Shew_2520): outer membrane protein, MtrE; mtrF (Shew_2521): surface localized decaheme cytochrome c lipoprotein, MtrF; omcA (Shew_2522): surface localized decaheme cytochrome c lipoprotein, OmcA.
- SO3541. Site: AACTGTGATCTGTATCACATGG at -210 (score 4.4). Genes: SO3541 (Shew_1092): sodium:alanine symporter family protein.
- Sama_2599. Site: AAGCGTTAGCCCACTCACAAAG at -117 (score 3.7). Genes: Sama_2599 (Shew_3086): putative lipoprotein.
- kefA. Site: TTGCTTGATATGCTTCACGCTA at -144 (score 4.1). Genes: kefA (Shew_3394): mechanosensitive ion channel.
- Shew_2238. Site: AAAATTGATCTAGATCAATAAA at -48 (score 4.1). Genes: Shew_2238: hypothetical protein.
- omp35. Site: AAATTTGATCTGCGCCACACTC at -150 (score 4.1). Genes: omp35 (Shew_3260): outer membrane porin.
- SO0939-Shew_0758. Site: TAGAGTGATCAGCTTCACATCG at -246 (score 4.1). Genes: SO0939 (Shew_0759): split-soret diheme cytochrome c; Shew_0758: hypothetical protein.
- crp. Site: AGATGTGATATGGGCAACATTG at -238 (score 4). Genes: crp (Shew_0585): Cyclic AMP receptor protein Crp.
- SO4520. Site: AAACATGACATGCTTAACAATT at -182 (score 4.1). Genes: SO4520 (Shew_0073): Oxygen-independent coproporphyrinogen III oxidase, putative.
- Shew_3155-nrfB-nrfC-nrfD-2. Site: AAAATAGATCTTGATCATATTT at -286 (score 3.9). Genes: Shew_3155: hypothetical protein; nrfB (Shew_3156): Cytochrome c-type protein NrfB precursor; nrfC (Shew_3157): 4Fe-4S ferredoxin iron-sulfur binding domain-containing protein; nrfD-2 (Shew_3158): nitrite reductase, quinol dehydrogenase component, NrfD.
- sodB. Site: AACAATGATTCACATCACAACT at -89 (score 3.8). Genes: sodB (Shew_1834): superoxide dismutase [Fe] (EC 1.15.1.1).
- ydhD. Site: AGTTGTGATGTGAATCATTGTT at -164 (score 4.2). Genes: ydhD (Shew_1835): Probable monothiol glutaredoxin ydhD.
- mtrC-mtrA-mtrB. Site: TAGAAAGATCTCGGTCACACAT at -179 (score 3.6). Genes: mtrC (Shew_2525): surface localized decaheme cytochrome c lipoprotein, MtrC; mtrA (Shew_2526): periplasmic decaheme cytochrome c, MtrA; mtrB (Shew_2527): outer membrane protein, MtrB.
- cyaC. Site: TCATTTGACTTAGATCACAAAT at -162 (score 4.6). Genes: cyaC (Shew_1036): Adenylate cyclase (EC 4.6.1.1).
- lldP-dldD. Sites: ACCAGTGATAGAGATCACACTT at -247 (score 4.2); CATAATGATCTAGATCATATTT at -166 (score 4.2). Genes: lldP (Shew_3135): L-lactate permease; dldD (Shew_3136): D-lactate dehydrogenase, Fe-S protein, FAD/FMN-containing.
- SO1414-SO1413. Site: CTTTGTGAATTACGTCAAACAA at -216 (score 4.2). Genes: SO1414 (Shew_0276): flavocytochrome c flavin subunit; SO1413 (Shew_0275): flavocytochrome c heme subunit.
- Swoo_2741. Site: AAAAGTGACAATGATCCCAAAT at -105 (score 4.1). Genes: Swoo_2741 (Shew_1516): Alkyl hydroperoxide reductase subunit C-like protein.
- SO4142-SO4143-SO4144. Site: GAAGGTGATCAACATCAAATTT at -113 (score 4.1). Genes: SO4142 (Shew_0516): cytochrome c family protein; SO4143 (Shew_0515): hypothetical protein; SO4144 (Shew_0514): octaheme tetrathionate reductase.
- moaA-moaB-moaC-moaD-moaE-modA-modB-modC. Site: CTTCGTGAGCGGTGTCACATTA at -189 (score 4.4). Genes: moaA (Shew_0087): molybdenum cofactor biosynthesis protein MoaA; moaB (Shew_0088): molybdenum cofactor biosynthesis protein MoaB; moaC (Shew_0089): molybdenum cofactor biosynthesis protein MoaC; moaD (Shew_0090): molybdenum cofactor biosynthesis protein MoaD; moaE (Shew_0091): molybdenum cofactor biosynthesis protein MoaE; modA (Shew_0092): molybdenum ABC transporter, substrate-binding protein (TC 3.A.1.8.1); modB (Shew_0093): molybdenum transport system permease protein ModB (TC 3.A.1.8.1); modC (Shew_0094): molybdenum transport ATP-binding protein ModC (TC 3.A.1.8.1).
- cymA. Site: TATTATGAGCAATTTCATAAAA at -169 (score 4.2). Genes: cymA (Shew_3540): membrane anchored tetraheme cytochrome c, CymA.
- SO2871-SO2872. Site: CCCTGTGACTCGGCTCACCTTT at -51 (score 3.8). Genes: SO2871 (Shew_1840): arsenate reductase (EC 1.20.4.1); SO2872 (Shew_1839): hypothetical protein.
- mdh. Site: AATCTAGATCTATATCACATAA at -47 (score 4.5). Genes: mdh (Shew_0867): malate dehydrogenase (EC 1.1.1.37).
- SO3421. Site: AAACGTGATCTAGATCAACTTT at -208 (score 4.9). Genes: SO3421 (Shew_1074): b-type cytochrome, putative.
- lipB-lipA. Site: AAATGTGATCTACCTTACATTT at -70 (score 5.3). Genes: lipB (Shew_2941): Octanoate-[acyl-carrier-protein]-protein-N-octanoyltransferase; lipA (Shew_2942): Lipoate synthase.
- prmA-nifR3-fis. Sites: AAGCGTGAGACACCTCACCCTG at -274 (score 3.8); ACATTTGACGTCGATCACAAAC at -242 (score 4.1). Genes: prmA (Shew_0331): ribosomal protein L11 methyltransferase (EC 2.1.1.-); nifR3 (Shew_0330): tRNA dihydrouridine synthase B (EC 1.-.-.-); fis (Shew_0329): DNA-binding protein Fis.
- fadE2. Site: AATTGTGATTATGGTCATATAA at -71 (score 4.9). Genes: fadE2 (Shew_2108): Acyl-CoA dehydrogenase, short-chain specific (EC 1.3.99.2).
- SO2753. Site: ATTTGCGCTTGATTACGCAAAA at -276 (score 3.5). Genes: SO2753 (Shew_1522): prolyl endopeptidase (EC 3.4.21.26).
- Shew_1222. Site: TAGTGTGATGCAGCTCTCAATA at -66 (score 5). Genes: Shew_1222: hypothetical protein.
- phk. Sites: CCATGTGATACAGATCACAGTT at -238 (score 4.6); AAATAAGATATTGAACACATTT at -97 (score 4). Genes: phk (Shew_1091): Xylulose-5-phosphate phosphoketolase (EC 4.1.2.9).
- Shewana3_0734. Sites: CAACATGATAAAACTCACGTAA at -193 (score 3.8); ATTTGCGACACGGATCACACCT at -163 (score 4.2). Genes: Shewana3_0734 (Shew_3252): outer membrane porin, putative.
- SO2589. Site: AAACGTGATTTTTATCACACCC at -85 (score 4.3). Genes: SO2589 (Shew_1590): isopenicillin N synthase.
- SO3683-SO3684. Site: CCACTTGATCCAGATCACATTT at -201 (score 4.2). Genes: SO3683 (Shew_3103): aldehyde dehydrogenase (EC 1.2.1.3); probable coniferyl aldehyde dehydrogenase (EC 1.2.1.68); SO3684 (Shew_3104): transcriptional regulator, TetR family.
- etfD. Site: TAATGTGACACCGCTCACGAAG at -148 (score 4.5). Genes: etfD (Shew_0086): Electron transfer flavoprotein-ubiquinone oxidoreductase (EC 1.5.5.1).
- SO2757. Site: ATTTGGGATCATTGTCACTTTT at -230 (score 4). Genes: SO2757 (Shew_1515): Histidine permease YuiF.

Biological process: Carbon catabolism
Effector: Cyclic 3',5'-AMP
Regulator family: CRP
Regulator locus tag: Shew_0585
Regulog: Crp - Shewanellaceae
